Events in order:
1. Molecular initiating event: Increase, Ecdysone receptor hyperactivation [molecular level]
2. Key event: Increase, Mis-timed ecdysone receptor-responsive nuclear receptor cascade [cellular level]
3. Key event: Decrease, Circulating ecdysis triggering hormone [tissue level]
4. Key event: Decrease, Circulating crustacean cardioactive peptide [tissue level]
5. Key event: Decrease, Ecdysis motor program activity [tissue level]
6. Key event: Decrease, Abdominal muscle contraction [tissue level]
7. Adverse outcome: Increase, Incomplete ecdysis [individual level]
8. Adverse outcome: Increase, Mortality [individual level]

Causal links:
- Increase, Ecdysone receptor hyperactivation -> Increase, Mis-timed ecdysone receptor-responsive nuclear receptor cascade (adjacent, evidence high)
- Increase, Mis-timed ecdysone receptor-responsive nuclear receptor cascade -> Decrease, Circulating ecdysis triggering hormone (adjacent, evidence moderate)
- Decrease, Circulating ecdysis triggering hormone -> Decrease, Circulating crustacean cardioactive peptide (adjacent, evidence moderate)
- Decrease, Circulating crustacean cardioactive peptide -> Decrease, Ecdysis motor program activity (adjacent, evidence moderate)
- Decrease, Ecdysis motor program activity -> Decrease, Abdominal muscle contraction (adjacent, evidence moderate)
- Decrease, Abdominal muscle contraction -> Increase, Incomplete ecdysis (adjacent, evidence moderate)
- Increase, Incomplete ecdysis -> Increase, Mortality (adjacent, evidence high)

Prototypical stressors: 20-hydroxyecdysone (CAS 5289-74-7); Tebufenozide (CAS 112410-23-8); Ponasterone A (CAS 13408-56-5); Methoxyfenozide (CAS 161050-58-4); Halofenozide (CAS 112226-61-6); Chromafenozide (CAS 143807-66-3); RH-5849; Muristerone A

Taxa (evidence): Arthropoda (high)
Life stages: Adult, reproductively mature (high), Juvenile (high)
Sex: Unspecific (high)

Name: Ecdysone receptor hyperactivation leading to mortality via mis-timed activation of nuclear receptor cascade
Adverse outcome pathway 342, AOP-Wiki. Short name: EcR hyperactivation leading to mortality via mis-timed NR cascade

Abstract:
This AOP describes how hyperactivation of the ecdysone receptor (EcR) initiates a cascade of mis-timed nuclear receptor signaling, disrupting the tightly regulated endocrine control of insect molting. Dysregulation of key neuropeptides (ETH, CCAP) and subsequent impairment of motor programs and abdominal muscle contractions lead to incomplete ecdysis. Failure to properly shed the cuticle results in increased mortality.
This AOP highlights a critical endocrine mechanism relevant to insect growth and survival, providing a biologically plausible framework for linking molecular-level perturbations to population-relevant outcomes. It has direct regulatory relevance for evaluating endocrine-disrupting chemicals that target EcR signaling, such as insect growth regulators (IGRs), which are widely used in pest control but may pose risks to non-target insect populations, including pollinators and beneficial species.
By capturing key mechanistic events from receptor hyperactivation through behavioral and physiological impairment to organismal death, this AOP can support ecological risk assessment, guide the development of mechanistic testing strategies, and inform regulatory decision-making for chemicals acting on the EcR pathway.

Background:
The development of this AOP was motivated by the regulatory and ecological importance of chemicals that target the ecdysone receptor (EcR) in insects. EcR is the molecular target of several classes of insect growth regulators (IGRs), which are deliberately designed to disrupt molting and cause lethality in pest species. However, these same mechanisms raise concern for potential adverse effects on non-target insects, including pollinators and beneficial arthropods. Because ecdysis is a highly conserved and hormonally regulated process essential for insect survival, disruptions of EcR signaling provide a biologically plausible and ecologically relevant pathway to mortality.
This AOP was therefore prioritized to support risk assessment and decision-making for EcR-active substances. It provides a mechanistic framework that integrates a large body of invertebrate endocrinology and neuroethology, allowing regulators to trace the cascade from molecular receptor activation to survival outcomes. The background understanding of ecdysis neuroendocrinology—developed over decades of model insect research—offers strong biological plausibility and cross-species relevance, making it a valuable case study for mechanistic regulatory science.

Development strategy:
The identification and evaluation of the key events (KEs) and key event relationships (KERs) were based on a structured strategy combining expert input, preliminary scoping, and systematic literature surveys:
-
Preliminary scoping and expert input
-
The starting point was established entomological literature on EcR signaling, molting neuroendocrine cascades, and motor program control.
-
Expert consultations with insect endocrinologists and toxicologists helped define the initial scope: perturbations to EcR signaling leading to lethal molting failure.
-
The AOP framework was cross-checked against existing knowledge of other insect hormone pathways (juvenile hormone, PTTH) to ensure specificity and avoid redundancy.
-
Literature identification and screening strategy
-
Databases searched: PubMed, Web of Science
-
Search terms: “ecdysone receptor agonist,” “EcR hyperactivation,” “ecdysis neuroendocrine cascade,” “ETH CCAP insect molting,” “ecdysis motor program,” “ecdysis mortality,” “insect growth regulator EcR,” “ecdysteroid signaling timing,” and combinations thereof.
-
Timeframe: Literature spanning ~1970 to 2023 was considered, as foundational insect endocrinology was established in the late 20th century and more recent studies provide mechanistic and toxicological data.
-
Searches emphasized both mechanistic biology (basic insect physiology and endocrinology) and applied ecotoxicology (chemical testing, IGR exposure studies).
-
Screening and selection
-
Abstracts were screened for relevance to EcR activation and downstream events leading to molting outcomes.
-
Inclusion criteria: mechanistic experimental data linking EcR signaling to endocrine output (ETH/CCAP), neural/motor activity, or apical ecdysis outcomes.
-
Exclusion criteria: studies limited to non-EcR endocrine pathways (unless providing comparative insights), purely descriptive morphology without mechanistic data, or vertebrate-focused studies.
-
Quality assessment and evidence integration
-
Evidence for each KE and KER was evaluated using OECD AOP WoE guidance (biological plausibility, essentiality, and empirical support).
-
Comparative studies across insect taxa were considered for domain of applicability.
-
Particular attention was paid to temporal concordance (e.g., timing of EcR activation vs. hormone release vs. motor output), dose–response information, and reproducibility across stressors (genetic manipulation vs. chemical activation).
This structured strategy ensured that the AOP is grounded in well-established insect physiology while incorporating toxicological evidence relevant to chemical risk assessment. The documentation of the search scope, terms, and expert scoping facilitates transparency, reproducibility, and re-use of the AOP and its components in other networks addressing arthropod endocrine disruption.

Regulatory relevance (Increase, Mortality):
The Adverse Outcome is highly significant from a regulatory point of view. It is employed as regulatory endpoint in most studies assessing the toxicity of stressors.

Overall assessment:
The overall weight of evidence (WoE) for this AOP is high, supported by strong biological plausibility, extensive empirical evidence, and moderate but growing quantitative understanding. The mechanistic underpinnings are grounded in well-established endocrine and neurophysiological processes that regulate molting in arthropods.
-
Biological plausibility: The causal linkages between EcR activity, transcriptional cascades, neuropeptide release (ETH, CCAP), motor program activation, and abdominal muscle contraction are strongly supported by fundamental developmental biology. Each KE corresponds to a critical control point in the molting process, and their functional interdependencies are highly conserved across arthropods. The plausibility of the AOP is reinforced by decades of work in insect endocrinology and neurobiology, making the overall pathway mechanistically coherent.
-
Essentiality of key events: Essentiality is considered high. Genetic, pharmacological, and RNAi manipulations at multiple nodes (EcR activity, nuclear receptor genes, ETH/CCAP neurons, motor programs) consistently demonstrate that disruption prevents progression to downstream events and results in incomplete ecdysis. Rescue experiments (e.g., exogenous ETH or CCAP) further confirm causal roles of upstream events in controlling downstream outcomes.
-
Empirical support: Empirical evidence is strong, with consistent observations across multiple model systems, particularly holometabolous insects (Drosophila melanogaster, Manduca sexta, Bombyx mori, Tribolium castaneum). Hyperactivation of EcR by diacylhydrazine insecticides reliably produces predictable phenotypes: altered gene expression, reduced peptide release, suppression of motor activity, incomplete ecdysis, and mortality. Similar outcomes have been observed in crustaceans, though fewer studies exist. The relationships are reproducible and concordant across experimental systems.
-
Quantitative understanding: Current quantitative data are moderate. Some dose–response and temporal dynamics have been characterized for EcR agonists, transcriptional markers, and ETH release, showing concordance between exposure intensity and severity of downstream disruption. However, quantitative thresholds vary by species, and detailed response–response models remain limited. Cross-species extrapolation requires further development.
-
Domain of applicability: The AOP is broadly applicable to arthropods. Evidence is strongest for holometabolous insects, with moderate confidence for crustaceans. Applicability is equal in both sexes and most relevant for juvenile and larval life stages undergoing ecdysis.
Regulatory relevance: This AOP is highly relevant for the assessment of insect growth regulators and other EcR-active chemicals. The robustness of the evidence supports its application in screening, prioritization, test guideline refinement, and ecological risk assessment of non-target arthropods. While quantitative relationships require strengthening, the AOP already provides a reliable mechanistic framework linking receptor-level perturbations to population-relevant adverse outcomes.
Overall conclusion: The AOP is supported by strong mechanistic plausibility, consistent empirical evidence, and partial quantitative understanding. Confidence in the AOP is high for insects and moderate but growing for crustaceans. This AOP is sufficiently developed for regulatory consideration and provides a valuable tool for integrating mechanistic data into chemical hazard and risk assessment.

Domain of applicability:
The applicability of this AOP is defined by the biological role of the ecdysone receptor (EcR) and the conserved endocrine and neuromuscular pathways controlling ecdysis in arthropods. Because these processes are highly conserved, the AOP is broadly relevant across arthropod taxa, though the weight of empirical support differs between groups.
-
Taxonomic applicability:
-
Insects: Evidence is strongest in holometabolous insects (Drosophila melanogaster, Manduca sexta, Bombyx mori, Tribolium castaneum), where EcR function and downstream nuclear receptor cascades have been extensively characterized. Hemimetabolous insects (e.g., locusts, cockroaches) also rely on EcR regulation of molting, although fewer data are available regarding EcR hyperactivation specifically.
-
Crustaceans: Empirical evidence is growing in species such as Daphnia magna and decapods (Carcinus maenas, Penaeus spp.). EcR-mediated endocrine control of molting and neuropeptide signaling (e.g., ETH, CCAP) is conserved, though fewer direct studies of hyperactivation have been conducted.
-
Other arthropods: Arachnids and myriapods also possess EcR-mediated molting control, suggesting applicability; however, direct experimental support for EcR hyperactivation effects is currently limited.
-
Sex applicability:
The AOP is relevant to both males and females, as EcR signaling and molting are fundamental physiological processes that do not differ between sexes.
-
Life-stage applicability:
The pathway is most relevant to larval and juvenile stages undergoing active molting and metamorphic transitions. Hyperactivation of EcR at these stages disrupts the timing of neuropeptide release and muscle activity essential for shedding the old cuticle. In adults, where molting no longer occurs, the AOP is not relevant. In crustaceans, however, periodic molting throughout life stages means applicability extends beyond juveniles.
-
Environmental context:
This AOP is applicable in both terrestrial and aquatic environments. Exposure to EcR agonists (e.g., diacylhydrazine insecticides) has been documented in agricultural landscapes affecting insects, and in aquatic systems where run-off or drift may impact crustaceans and non-target insects.
Summary:
The AOP is broadly applicable across arthropods, with highest confidence for holometabolous insects and increasing but moderate confidence for crustaceans. It applies equally to both sexes and is particularly relevant for juvenile life stages undergoing ecdysis. Conservation of the underlying molecular and physiological pathways supports the generalization of this AOP across diverse arthropod taxa.

Essentiality of the key events:
The essentiality of the key events (KEs) in this AOP is strongly supported by genetic, pharmacological, and physiological studies. Experimental manipulations at multiple levels of the pathway demonstrate that blocking or altering a KE prevents downstream events and results in the predicted adverse outcomes.
-
MIE: EcR hyperactivation (Event 103)
-
Evidence: EcR is the master regulator of molting and metamorphosis. Overactivation by non-steroidal agonists (e.g., diacylhydrazines such as tebufenozide, halofenozide) or genetic overexpression leads to inappropriate or prolonged signaling. This produces temporal misalignment of transcriptional cascades and prevents successful molting.
-
Essentiality: High. Experimental induction of EcR hyperactivation consistently produces molting disruption and lethality.
-
KE: Mis-timed EcR-responsive nuclear receptor cascade (Event 2373)
-
Evidence: The nuclear receptor cascade (e.g., HR3, E75, Ftz-f1) requires precise temporal induction. EcR hyperactivation disturbs this sequence, leading to abnormal timing or suppression of downstream factors. In Drosophila, blocking or mis-timing expression of these nuclear receptors prevents ecdysis and metamorphosis.
-
Essentiality: High. Temporal mis-regulation of the cascade directly disrupts hormonal and neuronal coordination of ecdysis.
-
KE: Decreased circulating ETH (Event 998)
-
Evidence: ETH is secreted by Inka cells and triggers the ecdysis motor program. ETH knockout, RNAi knockdown, or pharmacological suppression prevents ecdysis initiation. Hyperactivation of EcR suppresses normal ETH induction, blocking downstream motor programs. Rescue experiments with ETH peptide partially restore motor activity.
-
Essentiality: High. ETH release is indispensable for activating ecdysis behavior.
-
KE: Decreased circulating CCAP (Event 1266)
-
Evidence: CCAP neurons drive motor output and sustain ecdysis behavior. Silencing or ablating CCAP neurons abolishes motor programs. Hyperactivation of EcR alters CCAP timing and suppresses release. Exogenous CCAP application can restore abdominal contractions in some contexts.
-
Essentiality: High. CCAP is required for proper execution of the ecdysis motor program.
-
KE: Decreased ecdysis motor program activity (Event 1267)
-
Evidence: Neurophysiological recordings in Manduca sexta and Drosophila show that ETH and CCAP drive motor outputs. Disruption of their release abolishes patterned motor activity. Without the motor program, cuticle shedding cannot occur.
-
Essentiality: High. Blocking motor program activity results directly in incomplete ecdysis.
-
KE: Decreased abdominal muscle contraction (Event 993)
-
Evidence: Abdominal contractions generate the mechanical forces required to shed the old cuticle. Pharmacological blockade or neural inhibition of muscle contractions prevents ecdysis. Hyperactivation of EcR suppresses ETH/CCAP signals, reducing contractions.
-
Essentiality: High. Abdominal contractions are indispensable for successful cuticle shedding.
-
KE: Incomplete ecdysis (Event 990)
-
Evidence: Incomplete shedding of the old cuticle results in physical entrapment and lethality. This is a consistent and well-documented consequence of endocrine or neuromuscular disruption in molting studies.
-
Essentiality: High. Incomplete ecdysis is the proximate cause of death in affected individuals.
-
AO: Mortality (Event 350)
-
Evidence: Mortality is the inevitable outcome of incomplete ecdysis. Laboratory and field studies with EcR agonists demonstrate nearly 100% lethality at effective doses.
Overall assessment:
The essentiality of all key events in this AOP is rated high. Experimental manipulations at each level (EcR activity, transcriptional cascades, peptide release, motor program activity, muscle contractions) consistently demonstrate that disruption leads to incomplete ecdysis and mortality, while rescue experiments with downstream factors (e.g., ETH, CCAP) can mitigate effects. This provides strong causal evidence that each KE is indispensable for pathway progression.

Weight of evidence:
The evidence supporting the KERs in this AOP is strong and consistent with established knowledge of ecdysteroid signaling, neuropeptide regulation, and neuromuscular control of ecdysis. The assessment below considers biological plausibility, empirical support, and quantitative understanding for each KER.
KER 103 → 2373 (EcR hyperactivation → Mis-timed nuclear receptor cascade)
-
Biological plausibility: Strong. EcR orchestrates temporal induction of nuclear receptors (e.g., E75, HR3, Ftz-f1). Overactivation leads to premature or prolonged expression, disrupting endocrine timing.
-
Empirical support: Exposure of insects to diacylhydrazine agonists (e.g., tebufenozide, halofenozide) produces mis-regulation of early and late response genes, consistent with disrupted transcriptional cascades.
-
Quantitative understanding: Dose–response data exist in Drosophila and Lepidoptera, showing correlation between agonist exposure, transcriptional mis-timing, and molting failure. Cross-species thresholds are less well defined.
KER 2373 → 998 (Mis-timed nuclear receptor cascade → Decreased circulating ETH)
-
Biological plausibility: Moderate to strong. ETH release depends on transcriptional competence established by nuclear receptor signaling. If the cascade is mis-timed, ETH induction fails or occurs at inappropriate developmental stages.
-
Empirical support: ETH secretion is abolished in EcR mutant insects or when nuclear receptor activation is blocked. Hyperactivation by EcR agonists suppresses or delays ETH release in Manduca sexta and Drosophila.
-
Quantitative understanding: Limited. ETH titers decline predictably under EcR hyperactivation, but exact response functions are not established.
KER 2373 → 1266 (Mis-timed nuclear receptor cascade → Decreased circulating CCAP)
-
Biological plausibility: Moderate. CCAP neuron activation is tightly linked to transcriptional control downstream of EcR. Mis-regulated cascades can suppress CCAP release.
-
Empirical support: Electrophysiological and immunohistochemical studies show EcR agonist exposure reduces CCAP release during ecdysis. Knockdown of nuclear receptors upstream of CCAP neurons produces similar results.
-
Quantitative understanding: Sparse. Qualitative evidence is strong, but quantitative measures of CCAP release under EcR hyperactivation remain limited.
KER 998 → 1267 (Decreased ETH → Decreased ecdysis motor program activity)
-
Biological plausibility: Strong. ETH directly activates central pattern generators that drive the ecdysis motor program.
-
Empirical support: ETH knockout or suppression in Drosophila prevents initiation of ecdysis. Exogenous ETH rescues motor activity in mutants and EcR agonist-treated insects.
-
Quantitative understanding: Moderate. Threshold levels of ETH required to activate motor programs are partially characterized in Manduca sexta and Drosophila.
KER 1266 → 1267 (Decreased CCAP → Decreased ecdysis motor program activity)
-
Biological plausibility: Strong. CCAP sustains the motor activity required for cuticle shedding.
-
Empirical support: Silencing CCAP neurons abolishes motor output. Exogenous CCAP restores abdominal contractions in insects exposed to EcR agonists.
-
Quantitative understanding: Limited. While functional restoration has been demonstrated, dose-dependent relationships remain under-characterized.
KER 1267 → 990 (Decreased motor program activity → Incomplete ecdysis)
-
Biological plausibility: Strong. Motor programs are the direct drivers of the physical shedding process. Without sufficient activity, ecdysis fails.
-
Empirical support: Behavioral studies in Manduca sexta and Drosophila show reduced motor program activity correlates with incomplete shedding of the cuticle.
-
Quantitative understanding: Moderate. Time-series data link motor activity suppression with rates of incomplete ecdysis, but quantitative thresholds are not fully defined.
KER 993 → 990 (Decreased abdominal muscle contraction → Incomplete ecdysis)
-
Biological plausibility: Strong. Abdominal contractions generate the force required to rupture and shed the old cuticle.
-
Empirical support: Pharmacological or neurogenic inhibition of abdominal contractions prevents successful molting in insects. EcR agonist treatment reduces contraction frequency and amplitude.
-
Quantitative understanding: Limited. Few studies have established exact contraction thresholds needed for successful ecdysis.
KER 990 → 350 (Incomplete ecdysis → Mortality)
-
Biological plausibility: Strong. Failure to complete ecdysis is incompatible with survival in arthropods.
-
Empirical support: Consistently observed across studies: incomplete molting caused by EcR agonists results in nearly 100% mortality.
-
Quantitative understanding: High at the AO level. Mortality rates scale with frequency of incomplete ecdysis in laboratory exposures, though species sensitivity varies.
Overall WoE Conclusion
-
Biological plausibility: High, based on conserved endocrine and neuromuscular processes across arthropods.
-
Empirical support: Strong, with evidence from multiple insect models and supporting data in crustaceans. Rescue experiments (e.g., exogenous ETH or CCAP) provide compelling causal evidence.
-
Quantitative understanding: Moderate. While qualitative relationships are strong, quantitative dose-response data are incomplete and vary across species.
Confidence in the evidence base for this AOP is high, particularly for insects, with moderate but growing support in crustaceans.

Known modulating factors:
Several factors are known to modulate the relationship between EcR hyperactivation and the downstream key events leading to incomplete ecdysis and mortality:
-
Developmental stage: Sensitivity is highest immediately prior to and during the molting window (larval–larval molts, larval–pupal transition, and adult emergence). Exposures outside these periods may have limited or no effect.
-
Species/strain differences: Variability in EcR isoform expression, timing of hormone release, or cuticle properties can influence susceptibility across insect taxa. Holometabolous insects appear generally more sensitive to EcR agonists than some hemimetabolous species.
-
Nutritional status: Adequate energy reserves are necessary to sustain neuropeptide release and muscle activity during ecdysis. Nutritionally stressed individuals show increased rates of incomplete ecdysis when challenged with EcR agonists.
-
Environmental conditions: Temperature and humidity modulate the success of molting by influencing hormone secretion kinetics, motor program execution, and cuticle flexibility. For example, lower humidity can exacerbate cuticle hardening and increase mortality when ecdysis is disrupted.
-
Chemical-specific properties: Potency, bioavailability, and persistence of EcR agonists can influence the severity and timing of effects. Lipophilicity and cuticular penetration rates can modulate effective internal concentrations and alter KE progression.
-
Sex: No consistent sex-related differences have been reported; effects are considered sex-independent.
Together, these factors may alter the sensitivity or manifestation of key events, contributing to observed variability across studies and taxa.
Modulating Factor (MF) | Influence or Outcome | KER(s) involved
| |

Quantitative considerations:
The overall qualitative sequence of events from EcR hyperactivation to mortality is well-supported, but quantitative relationships between individual key events (KERs) are less well defined. Current understanding is as follows:
-
Molecular Initiating Event (EcR hyperactivation): Receptor binding affinity and transcriptional activation thresholds have been characterized for several EcR agonists (e.g., tebufenozide, methoxyfenozide), providing quantitative data at the receptor level. However, translation of receptor occupancy to downstream transcriptional mis-timing remains incompletely modeled.
-
Mis-timed nuclear receptor cascade → Neuropeptide disruption (ETH/CCAP): Temporal concordance is strong; premature or prolonged EcR activation shifts hormone pulse timing. Quantitative dose–response data linking agonist concentration to suppression or delay of ETH/CCAP release are limited, with most studies reporting qualitative or semi-quantitative changes (e.g., altered peak amplitude or delayed onset).
-
Neuropeptide levels → Motor program activity/abdominal contraction: Evidence demonstrates a threshold requirement for ETH and CCAP release to initiate and sustain ecdysis motor programs. Below-threshold neuropeptide levels result in absent or incomplete motor sequences. Some quantitative data exist in Manduca sexta and Drosophila CNS preparations, but standardized metrics (e.g., hormone concentration vs. motor burst frequency) are lacking.
-
Motor activity → Incomplete ecdysis: A largely deterministic relationship. Failure of motor output or reduced abdominal contractions consistently results in incomplete cuticle shedding. This linkage is considered functionally threshold-based rather than graded.
-
Incomplete ecdysis → Mortality: Mortality rates correlate strongly with frequency of incomplete ecdysis events. Quantitative dose–response relationships have been documented in exposure studies with EcR agonists, where increasing chemical concentration yields a proportional increase in incomplete molts and mortality. However, variability in species, life stage, and environmental conditions limits generalization across taxa.

Potential applications:
This AOP provides a mechanistic framework that can be applied across several domains of chemical hazard assessment and regulatory decision-making. Because EcR is a critical developmental regulator in arthropods, perturbations at this receptor level are highly predictive of adverse outcomes that impact survival and population sustainability. The structured evidence in this AOP allows for multiple scientific and regulatory applications:
1. Screening and Prioritization of Chemicals
-
The molecular initiating event (EcR hyperactivation) can be evaluated using in vitro receptor-binding assays, reporter gene assays, or in silico modeling (e.g., docking and QSAR approaches).
-
This allows early identification of chemicals with EcR agonist activity, facilitating prioritization for further testing.
2. Development and Refinement of Test Guidelines
-
Intermediate KEs (mis-timed transcriptional cascades, altered neuropeptide release, suppression of motor activity) provide mechanistic biomarkers that could be incorporated into OECD guideline refinements.
-
For example, ETH and CCAP measurements or transcriptomic markers (E75, HR3, Ftz-f1) could be developed into endpoints for short-term assays, reducing reliance on labor-intensive whole-organism tests.
3. Integrated Approaches to Testing and Assessment (IATA)
-
The AOP provides the scientific foundation for integrating multiple data streams (in vitro assays, omics biomarkers, neuropeptide quantification, behavioral endpoints) into tiered testing strategies.
-
Such IATAs can reduce animal use and provide mechanistic clarity for regulatory submissions.
4. Grouping and Read-Across
-
The AOP supports chemical grouping strategies by identifying shared modes of action (EcR agonism).
-
Structural alerts (e.g., diacylhydrazine scaffolds) and activity profiling can be used to apply read-across approaches to new or untested compounds.
5. Ecological Risk Assessment
-
By mechanistically linking molecular initiating events to population-level mortality, this AOP provides a foundation for extrapolating laboratory mechanistic data to ecological risk scenarios.
-
Particularly relevant for non-target insects (e.g., pollinators, natural enemies) and aquatic crustaceans that may be exposed to EcR-active pesticides in agricultural runoff.
-
Population models could incorporate incomplete ecdysis as a measurable endpoint to predict ecological consequences.
6. Regulatory Decision-Making
-
Regulators may use this AOP in weight-of-evidence evaluations for substances with suspected endocrine-disrupting activity in arthropods.
-
It provides a transparent mechanistic rationale that strengthens the scientific basis for restrictions, mitigation measures, or prioritization of monitoring for non-target exposure.
7. Research and Method Development
-
The AOP highlights knowledge gaps in quantitative relationships between KEs, encouraging targeted research.
-
Development of quantitative models (e.g., dose-response functions for ETH and CCAP suppression) could improve predictive utility.
Summary:
This AOP has strong potential applications in screening, test guideline refinement, grouping/read-across, and ecological risk assessment. It provides a mechanistic bridge from molecular initiating events to organismal mortality, supporting regulatory decisions concerning the use and approval of EcR-active insecticides and other endocrine-active substances.

References:
-
Becker RA, Ankley GT, Edwards SW, et al. Increasing scientific confidence in adverse outcome pathways: Application of tailored Bradford-Hill considerations for evaluating weight of evidence. Toxicol In Vitro. 2015;29:745–53.
-
Clark AC, del Campo ML, Ewer J. Neuroendocrine control of larval ecdysis behavior in Drosophila: Complex coordination of a stereotyped behavior. J Neurosci. 2004;24:4283–92.
-
Dhadialla TS, Carlson GR, Le DP. New insecticides with ecdysteroidal and juvenile hormone activity. Annu Rev Entomol. 1998;43:545–69.
-
Gammie SC, Truman JW. Neuropeptide hierarchies and the activation of sequential motor programs in ecdysis behavior of the moth Manduca sexta. J Neurosci. 1997;17:4389–97.
-
Hormann RE, et al. Superimposition evaluation of ecdysteroid agonist chemotypes using quantitative structure–activity relationships. J Comput Aided Mol Des. 2003;17:319–38.
-
Jindal V, Nagaraju J, Mishra RK. Functional characterization of ecdysis-triggering hormone receptors from Anopheles gambiae. Front Physiol. 2021;12:702979.
-
Kannangara JR, Mirth CK, Warr CG. Regulation of ecdysone production in Drosophila by neuropeptides and peptide hormones. Open Biol. 2021;11:200373.
-
Lahr EC, Dean D, Ewer J. Genetic analysis of ecdysis behavior in Drosophila reveals partially overlapping functions of two unrelated neuropeptides. J Neurosci. 2012;32:6819–29.
-
Lenaerts C, Verlinden H, Vuerinckx K, et al. The ecdysis-triggering hormone system is essential for successful ecdysis in the desert locust, a hemimetabolous insect. Front Physiol. 2017;8:597.
-
Nakagawa Y. Nonsteroidal ecdysone agonists. In: Evans PD, editor. Adv Insect Physiol. Vol. 32. Academic Press; 2005. p. 131–73.
-
OECD. Users’ Handbook Supplement to the Guidance Document for Developing and Assessing Adverse Outcome Pathways. Version 2.7. Paris: OECD Publishing; 2024.
-
Retnakaran A, Krell P, Feng Q, Arif B. Ecdysone agonists: Mechanism and importance in controlling insect pests of agriculture and forestry. Arch Insect Biochem Physiol. 2003;54:187–99.
-
Ruivo R, Frei A, Kümmerer K. The ecdysone receptor case study: Species-specificity of EcR agonists and non-target concerns. Environ Sci Eur. 2021;33:159.
-
Shi Y, Li K, Jia Q, et al. The ecdysis-triggering hormone system, via ETH/ETHR-B signaling, regulates adult reproduction in Bactrocera dorsalis. Front Physiol. 2019;10:151.
-
Song Y, Villeneuve DL, Toyota K, Iguchi T, Tollefsen KE. Ecdysone receptor agonism leading to lethal molting disruption in arthropods: Review and adverse outcome pathway development. Environ Sci Technol. 2017;51(8):4142–57. doi:10.1021/acs.est.7b00480.
-
Sundaram M, et al. Basis for selective action of a synthetic molting hormone agonist, RH-5992 (tebufenozide). Insect Biochem Mol Biol. 1998;28:693–704.
-
Truman JW, Riddiford LM. Endocrine insights into the evolution of metamorphosis in insects. Annu Rev Entomol. 2002;47:467–500.
-
Verbakel L, Lenaerts C, Abou El Asrar R, et al. Prothoracicostatic activity of the ecdysis-regulating neuropeptide crustacean cardioactive peptide (CCAP) in the desert locust. Int J Mol Sci. 2021;22:13465.
-
Wing KD. RH-5849, a nonsteroidal ecdysone agonist: Effects on a Drosophila cell line. Science. 1988;241(4864):467–9.
-
Yamanaka N, Rewitz KF, O’Connor MB. Ecdysone control of developmental transitions: Lessons from Drosophila research. Annu Rev Entomol. 2013;58:497–516.
-
Žitňan D, Adams ME. Excitatory and inhibitory roles of central ganglia in initiation of the insect ecdysis behavioural sequence. J Exp Biol. 2000;203:1329–40.